EGR1: innate immunity interactions (part 2 of 2)
Curated in InnateDB. Organism: Homo sapiens.

- EGR1 interacts with NT5E (physical association; NT5E dna). chromatin immunoprecipitation assay, prostate cancer cell line, PMID 19032775
- EGR1 interacts with NUP133 (physical association; NUP133 dna). chromatin immunoprecipitation assay, monocyte, peripheral blood, PMID 19374776
- EGR1 interacts with OPN4 (physical association; OPN4 dna). chromatin immunoprecipitation assay, prostate cancer cell line, PMID 19032775
- EGR1 interacts with OR2W1 (physical association; OR2W1 dna). chromatin immunoprecipitation assay, prostate cancer cell line, PMID 19032775
- EGR1 interacts with PANX3 (physical association; PANX3 dna). chromatin immunoprecipitation assay, prostate cancer cell line, PMID 19032775
- EGR1 interacts with PCYT1A (physical association; PCYT1A dna). chromatin immunoprecipitation assay, prostate cancer cell line, PMID 19032775
- EGR1 interacts with PDSS1 (physical association; PDSS1 dna). chromatin immunoprecipitation assay, lymphocyte, chronic myeloid leukemia cell line, PMID 20690147
- EGR1 interacts with PER2 (physical association; PER2 dna). chromatin immunoprecipitation array, monocyte, peripheral blood, PMID 19374776
- EGR1 interacts with PGC (physical association; PGC dna). chromatin immunoprecipitation assay, prostate cancer cell line, PMID 19032775
- EGR1 interacts with PID1 (physical association; PID1 dna). chromatin immunoprecipitation assay, lymphocyte, chronic myeloid leukemia cell line, PMID 20690147
- EGR1 interacts with PIK3R3 (physical association; PIK3R3 dna). chromatin immunoprecipitation array, monocyte, peripheral blood, PMID 19374776
- EGR1 interacts with PINX1 (physical association; PINX1 dna). chromatin immunoprecipitation assay, prostate cancer cell line, PMID 19032775
- EGR1 interacts with PIP4K2A (physical association; PIP4K2A dna). chromatin immunoprecipitation assay, prostate cancer cell line, PMID 19032775
- EGR1 interacts with PLAUR (physical association; PLAUR dna). chromatin immunoprecipitation assay, monocyte, peripheral blood, PMID 19374776; chromatin immunoprecipitation array, monocyte, peripheral blood, PMID 19374776
- EGR1 interacts with PLEKHG2 (physical association; PLEKHG2 dna). chromatin immunoprecipitation array, monocyte, peripheral blood, PMID 19374776
- EGR1 interacts with PLSCR1 (physical association; PLSCR1 dna). chromatin immunoprecipitation array, monocyte, peripheral blood, PMID 19374776
- EGR1 interacts with PNRC1 (physical association; PNRC1 dna). chromatin immunoprecipitation assay, monocyte, peripheral blood, PMID 19374776
- EGR1 interacts with PPARD (physical association; PPARD dna). chromatin immunoprecipitation assay, lymphocyte, chronic myeloid leukemia cell line, PMID 20690147
- EGR1 interacts with PPIH (physical association; PPIH dna). chromatin immunoprecipitation assay, prostate cancer cell line, PMID 19032775
- EGR1 interacts with PRCP (physical association; PRCP dna). chromatin immunoprecipitation assay, prostate cancer cell line, PMID 19032775
- EGR1 interacts with PRSS23 (physical association; PRSS23 dna). chromatin immunoprecipitation assay, prostate cancer cell line, PMID 19032775
- EGR1 interacts with PSG1 (physical association; PSG1 dna). chromatin immunoprecipitation assay, prostate cancer cell line, PMID 19032775
- EGR1 interacts with PSG4 (physical association; PSG4 dna). chromatin immunoprecipitation assay, prostate cancer cell line, PMID 19032775
- EGR1 interacts with PSG9 (physical association; PSG9 dna). chromatin immunoprecipitation assay, prostate cancer cell line, PMID 19032775
- EGR1 interacts with PTP4A1 (physical association; PTP4A1 dna). unspecified method, PMID 9988683; chromatin immunoprecipitation assay, monocyte, peripheral blood, PMID 19374776
- EGR1 interacts with PTPN18 (physical association; PTPN18 dna). chromatin immunoprecipitation assay, lymphocyte, chronic myeloid leukemia cell line, PMID 20690147
- EGR1 interacts with PTPRCAP (physical association; PTPRCAP dna). chromatin immunoprecipitation assay, prostate cancer cell line, PMID 19032775
- EGR1 interacts with PTPRN2 (physical association; PTPRN2 dna). chromatin immunoprecipitation assay, prostate cancer cell line, PMID 19032775
- EGR1 interacts with PURA (transcriptional regulation; EGR1 dna). chromatin immunoprecipitation assay, epithelial cell, neuroblastoma cell line, PMID 16741963
- EGR1 interacts with RAB40A (physical association; RAB40A dna). chromatin immunoprecipitation assay, prostate cancer cell line, PMID 19032775
- EGR1 interacts with RBM15 (physical association; RBM15 dna). chromatin immunoprecipitation array, monocyte, peripheral blood, PMID 19374776
- EGR1 interacts with RBMY1J (physical association; RBMY1J dna). chromatin immunoprecipitation assay, prostate cancer cell line, PMID 19032775
- EGR1 interacts with RELA (physical association). anti bait coimmunoprecipitation, T cell, T-lymphocyte cell line, PMID 19915002; anti bait coimmunoprecipitation, epithelial cell, prostate cancer cell line, PMID 19837667
- EGR1 interacts with RELA (physical association; EGR1 dna). anti bait coimmunoprecipitation, T cell, T-lymphocyte cell line, PMID 19915002; anti bait coimmunoprecipitation, epithelial cell, prostate cancer cell line, PMID 19837667
- EGR1 interacts with RELT (physical association; RELT dna). chromatin immunoprecipitation assay, prostate cancer cell line, PMID 19032775
- EGR1 interacts with RGS14 (physical association; RGS14 dna). chromatin immunoprecipitation assay, prostate cancer cell line, PMID 19032775
- EGR1 interacts with RGS17 (physical association; RGS17 dna). chromatin immunoprecipitation assay, lymphocyte, chronic myeloid leukemia cell line, PMID 20690147
- EGR1 interacts with RGS3 (physical association; RGS3 dna). chromatin immunoprecipitation assay, prostate cancer cell line, PMID 19032775
- EGR1 interacts with RHAG (physical association; RHAG dna). chromatin immunoprecipitation assay, prostate cancer cell line, PMID 19032775
- EGR1 interacts with RIF1 (physical association; RIF1 dna). chromatin immunoprecipitation assay, monocyte, peripheral blood, PMID 19374776
- EGR1 interacts with RNF168 (physical association; RNF168 dna). chromatin immunoprecipitation assay, monocyte, peripheral blood, PMID 19374776
- EGR1 interacts with RTN2 (physical association; RTN2 dna). chromatin immunoprecipitation assay, prostate cancer cell line, PMID 19032775
- EGR1 interacts with S100A7A (physical association; S100A7A dna). chromatin immunoprecipitation assay, keratinocyte, epidermis, PMID 25256120
- EGR1 interacts with SEPT6 (physical association; SEPT6 dna). chromatin immunoprecipitation array, monocyte, peripheral blood, PMID 19374776
- EGR1 interacts with SGCD (physical association; SGCD dna). chromatin immunoprecipitation assay, prostate cancer cell line, PMID 19032775
- EGR1 interacts with SHC1 (physical association; SHC1 dna). chromatin immunoprecipitation array, monocyte, peripheral blood, PMID 19374776
- EGR1 interacts with SLAMF7 (physical association; SLAMF7 dna). chromatin immunoprecipitation assay, prostate cancer cell line, PMID 19032775
- EGR1 interacts with SLC11A1 (physical association; SLC11A1 dna). chromatin immunoprecipitation assay, prostate cancer cell line, PMID 19032775
- EGR1 interacts with SLC8A1 (physical association; SLC8A1 dna). chromatin immunoprecipitation assay, prostate cancer cell line, PMID 19032775
- EGR1 interacts with SLN (physical association; SLN dna). chromatin immunoprecipitation assay, prostate cancer cell line, PMID 19032775
- EGR1 interacts with SLPI (physical association; SLPI dna). chromatin immunoprecipitation assay, prostate cancer cell line, PMID 19032775
- EGR1 interacts with SOX18 (physical association; EGR1 dna, SOX18 dna). electrophoretic mobility supershift assay, epithelial cell, cervical cancer cell line, PMID 20054223
- EGR1 interacts with SPOCD1 (physical association; SPOCD1 dna). chromatin immunoprecipitation assay, monocyte, peripheral blood, PMID 19374776
- EGR1 interacts with SPTAN1 (physical association; SPTAN1 dna). chromatin immunoprecipitation assay, prostate cancer cell line, PMID 19032775
- EGR1 interacts with SRF (physical association; EGR1 dna). unspecified method, PMID 10806199; unspecified method, PMID 15003938; chromatin immunoprecipitation assay, epithelial cell, large cell lung cancer cell line, PMID 17209051
- EGR1 interacts with SSX2IP (physical association; SSX2IP dna). chromatin immunoprecipitation array, monocyte, peripheral blood, PMID 19374776
- EGR1 interacts with STAT3 (physical association; STAT3 dna). chromatin immunoprecipitation array, monocyte, peripheral blood, PMID 19374776
- EGR1 interacts with STXBP3 (physical association; STXBP3 dna). chromatin immunoprecipitation assay, prostate cancer cell line, PMID 19032775
- EGR1 interacts with Srf (physical association; EGR1 dna). electrophoretic mobility supershift assay, myeloid progenitor cell, leukemia cell line, PMID 10806199
- EGR1 interacts with TBC1D2 (physical association; TBC1D2 dna). chromatin immunoprecipitation assay, monocyte, peripheral blood, PMID 19374776
- EGR1 interacts with TBX2 (physical association; EGR1 dna). anti bait coimmunoprecipitation, epithelial cell, breast adenocarcinoma cell line, PMID 20348948; affinity chromatography technology, PMID 20348948
- EGR1 interacts with TCERG1 (physical association; TCERG1 dna). chromatin immunoprecipitation array, monocyte, peripheral blood, PMID 19374776
- EGR1 interacts with TGFB1 (physical association; TGFB1 dna). chromatin immunoprecipitation assay, lymphocyte, chronic myeloid leukemia cell line, PMID 20690147
- EGR1 interacts with TIGD6 (physical association; TIGD6 dna). chromatin immunoprecipitation assay, prostate cancer cell line, PMID 19032775
- EGR1 interacts with TIMP2 (physical association; TIMP2 dna). chromatin immunoprecipitation assay, lymphocyte, chronic myeloid leukemia cell line, PMID 20690147
- EGR1 interacts with TLE4 (physical association; TLE4 dna). chromatin immunoprecipitation assay, prostate cancer cell line, PMID 19032775
- EGR1 interacts with TNF (physical association; TNF dna). unspecified method, PMID 9211933; chromatin immunoprecipitation array, monocyte, peripheral blood, PMID 19374776
- EGR1 interacts with TNF (transcriptional regulation; EGR1 dna, TNF dna). electrophoretic mobility shift assay, PMID 12560487
- EGR1 interacts with TNIP1 (physical association; TNIP1 dna). chromatin immunoprecipitation assay, lymphocyte, chronic myeloid leukemia cell line, PMID 20690147
- EGR1 interacts with TRIM39 (physical association; TRIM39 dna). chromatin immunoprecipitation assay, prostate cancer cell line, PMID 19032775
- EGR1 interacts with TRIM45 (physical association; TRIM45 dna). chromatin immunoprecipitation assay, prostate cancer cell line, PMID 19032775
- EGR1 interacts with TTLL3 (physical association; TTLL3 dna). chromatin immunoprecipitation assay, prostate cancer cell line, PMID 19032775
- EGR1 interacts with UBE4B (physical association; UBE4B dna). chromatin immunoprecipitation assay, prostate cancer cell line, PMID 19032775
- EGR1 interacts with VAMP2 (physical association; VAMP2 dna). chromatin immunoprecipitation assay, prostate cancer cell line, PMID 19032775
- EGR1 interacts with YAP1 (physical association; EGR1 dna). anti bait coimmunoprecipitation, epithelial cell, prostate adenocarcinoma cell, PMID 19137013
- EGR1 interacts with YTHDF2 (physical association; YTHDF2 dna). chromatin immunoprecipitation assay, prostate cancer cell line, PMID 19032775
- EGR1 interacts with ZDHHC9 (physical association; ZDHHC9 dna). chromatin immunoprecipitation assay, prostate cancer cell line, PMID 19032775
- EGR1 interacts with ZFP36 (physical association; ZFP36 dna). chromatin immunoprecipitation array, monocyte, peripheral blood, PMID 19374776
- EGR1 interacts with ZNF345 (physical association; ZNF345 dna). chromatin immunoprecipitation assay, prostate cancer cell line, PMID 19032775
- EGR1 interacts with ZNF644 (physical association; ZNF644 dna). chromatin immunoprecipitation assay, monocyte, peripheral blood, PMID 19374776
- EGR1 physically associates with EGR1 (physical association). chromatin immunoprecipitation array, monocyte, peripheral blood, PMID 19374776
- EGR1 physically interacts with AR (physical interaction). coimmunoprecipitation, epithelial cell, prostate cancer cell line, PMID 17011549
- EGR1 physically interacts with YAP1 (physical interaction; EGR1 dna). protein array, PMID 19137013
- ELF2 interacts with EGR1 (transcriptional regulation; ELF2 dna). chromatin immunoprecipitation assay, prostate cancer cell line, PMID 19032775
- ELOF1 interacts with EGR1 (physical association; ELOF1 dna). chromatin immunoprecipitation assay, prostate cancer cell line, PMID 19032775
- EMC2 interacts with EGR1 (physical association; EMC2 dna). chromatin immunoprecipitation assay, prostate cancer cell line, PMID 19032775
- EP300 interacts with EGR1 (physical association; EGR1 dna). chromatin immunoprecipitation assays, T cell, T-lymphocyte cell line, PMID 15286281
- EP300 interacts with EGR1 (transcriptional regulation; EGR1 dna). chromatin immunoprecipitation assay, epithelial cell, prostate cancer cell line, PMID 15225550
- ERAP1 interacts with EGR1 (physical association; ERAP1 dna). chromatin immunoprecipitation assay, prostate cancer cell line, PMID 19032775
- ETS2 interacts with EGR1 (physical association; ETS2 dna). chromatin immunoprecipitation assay, prostate cancer cell line, PMID 19032775
- EVL interacts with EGR1 (physical association; EVL dna). chromatin immunoprecipitation assay, lymphocyte, chronic myeloid leukemia cell line, PMID 20690147
- EZH2 interacts with EGR1 (physical association; EGR1 dna). chromatin immunoprecipitation assay, epithelial cell, embryonic kidney cell line, PMID 18519690
- FAH interacts with EGR1 (physical association; FAH dna). chromatin immunoprecipitation assay, prostate cancer cell line, PMID 19032775
- FOLH1 interacts with EGR1 (transcriptional regulation; EGR1 dna, FOLH1 dna). chromatin immunoprecipitation assay, epithelial cell, prostate cancer cell line, PMID 12890669
- FOSL2 interacts with EGR1 (physical association; FOSL2 dna). chromatin immunoprecipitation assay, prostate cancer cell line, PMID 19032775
- GABPA interacts with EGR1 (physical association; GABPA dna). chromatin immunoprecipitation array, monocyte, peripheral blood, PMID 19374776
- GADD45B interacts with EGR1 (physical association; GADD45B dna). chromatin immunoprecipitation array, monocyte, peripheral blood, PMID 19374776
- GDAP1 interacts with EGR1 (physical association; GDAP1 dna). chromatin immunoprecipitation assay, prostate cancer cell line, PMID 19032775
- GLYCTK interacts with EGR1 (physical association; GLYCTK dna). chromatin immunoprecipitation assay, lymphocyte, chronic myeloid leukemia cell line, PMID 20690147
- GSDMB interacts with EGR1 (physical association; GSDMB dna). chromatin immunoprecipitation assay, prostate cancer cell line, PMID 19032775
- GTPBP4 interacts with EGR1 (physical association; GTPBP4 dna). chromatin immunoprecipitation assay, prostate cancer cell line, PMID 19032775
- H2AFV interacts with EGR1 (physical association; H2AFV dna). chromatin immunoprecipitation assay, monocyte, peripheral blood, PMID 19374776
- HADHA interacts with EGR1 (physical association; HADHA dna). chromatin immunoprecipitation assay, prostate cancer cell line, PMID 19032775
- HBP1 interacts with EGR1 (physical association; HBP1 dna). chromatin immunoprecipitation array, monocyte, peripheral blood, PMID 19374776
- HDAC9 interacts with EGR1 (physical association; HDAC9 dna). chromatin immunoprecipitation assay, prostate cancer cell line, PMID 19032775
- HERC5 interacts with EGR1 (physical association; HERC5 dna). chromatin immunoprecipitation assay, prostate cancer cell line, PMID 19032775
- HIF1A interacts with EGR1 (transcriptional regulation). chromatin immunoprecipitation assays, epithelial cell, prostate cancer cell line, PMID 18506761
- HMGCS1 interacts with EGR1 (physical association; HMGCS1 dna). chromatin immunoprecipitation assay, monocyte, peripheral blood, PMID 19374776
- HOXA2 interacts with EGR1 (physical association; HOXA2 dna). chromatin immunoprecipitation assay, prostate cancer cell line, PMID 19032775
- HSD17B2 interacts with EGR1 (physical association; HSD17B2 dna). chromatin immunoprecipitation assay, prostate cancer cell line, PMID 19032775
- HSF4 interacts with EGR1 (physical association; HSF4 dna). chromatin immunoprecipitation assay, prostate cancer cell line, PMID 19032775
- HTN3 interacts with EGR1 (physical association; HTN3 dna). chromatin immunoprecipitation assay, prostate cancer cell line, PMID 19032775
- IDBG-546734 interacts with EGR1 (physical association; IDBG-546734 dna). chromatin immunoprecipitation assay, lymphocyte, chronic myeloid leukemia cell line, PMID 20811575
- IFITM2 interacts with EGR1 (physical association; IFITM2 dna). chromatin immunoprecipitation assay, prostate cancer cell line, PMID 19032775
- IKBKG interacts with EGR1 (physical association). chromatin immunoprecipitation array, monocyte, peripheral blood, PMID 19374776
- IL15 interacts with EGR1 (physical association; IL15 dna). chromatin immunoprecipitation array, prostate cancer cell line, PMID 19032775
- IL2 physically interacts with EGR1 (physical interaction; EGR1 dna, IL2 dna). electrophoretic mobility shift assay, PMID 12560487
- IL27 interacts with EGR1 (physical association; IL27 dna). chromatin immunoprecipitation assay, lymphocyte, chronic myeloid leukemia cell line, PMID 20690147
- IL4 interacts with EGR1 (physical association; EGR1 dna, IL4 dna). chromatin immunoprecipitation assays, T cell, T-lymphocyte cell line, PMID 19915002
- IL8 interacts with EGR1 (physical association). chromatin immunoprecipitation assay, melanoma cell line, PMID 18988806; chromatin immunoprecipitation assay, epithelial cell, prostate cancer cell line, PMID 19837667
- IL8 interacts with EGR1 (physical association; IL8 dna). chromatin immunoprecipitation assay, melanoma cell line, PMID 18988806; chromatin immunoprecipitation assay, epithelial cell, prostate cancer cell line, PMID 19837667
- IMPDH2 interacts with EGR1 (physical association; IMPDH2 dna). chromatin immunoprecipitation assay, monocyte, peripheral blood, PMID 19374776
- ISL2 interacts with EGR1 (physical association; ISL2 dna). chromatin immunoprecipitation assay, prostate cancer cell line, PMID 19032775
- ITGA5 interacts with EGR1 (physical association; ITGA5 dna). chromatin immunoprecipitation assay, prostate cancer cell line, PMID 19032775
- ITPK1 interacts with EGR1 (physical association; ITPK1 dna). chromatin immunoprecipitation assay, prostate cancer cell line, PMID 19032775
- KANK2 interacts with EGR1 (physical association; KANK2 dna). chromatin immunoprecipitation assay, prostate cancer cell line, PMID 19032775
- KCNK3 interacts with EGR1 (physical association; KCNK3 dna). chromatin immunoprecipitation assay, prostate cancer cell line, PMID 19032775
- KDSR interacts with EGR1 (physical association; KDSR dna). chromatin immunoprecipitation assay, prostate cancer cell line, PMID 19032775
- KHSRP interacts with EGR1 (physical association; KHSRP dna). chromatin immunoprecipitation assay, prostate cancer cell line, PMID 19032775
- KIF15 interacts with EGR1 (physical association; KIF15 dna). chromatin immunoprecipitation assay, monocyte, peripheral blood, PMID 19374776
- KIF20A interacts with EGR1 (physical association; KIF20A dna). chromatin immunoprecipitation assay, monocyte, peripheral blood, PMID 19374776
- KIR2DL4 interacts with EGR1 (physical association; KIR2DL4 dna). chromatin immunoprecipitation assay, prostate cancer cell line, PMID 19032775
- KISS1R interacts with EGR1 (physical association; KISS1R dna). chromatin immunoprecipitation assay, prostate cancer cell line, PMID 19032775
- KLF10 interacts with EGR1 (physical association; KLF10 dna). chromatin immunoprecipitation assay, lymphocyte, chronic myeloid leukemia cell line, PMID 20690147
- KLF11 interacts with EGR1 (physical association; KLF11 dna). chromatin immunoprecipitation assay, lymphocyte, chronic myeloid leukemia cell line, PMID 20690147
- KLF2 interacts with EGR1 (physical association; KLF2 dna). chromatin immunoprecipitation assay, lymphocyte, chronic myeloid leukemia cell line, PMID 20690147
- KLF5 interacts with EGR1 (physical association; KLF5 dna). chromatin immunoprecipitation assay, lymphocyte, chronic myeloid leukemia cell line, PMID 20690147
- KRT85 interacts with EGR1 (physical association; KRT85 dna). chromatin immunoprecipitation assay, prostate cancer cell line, PMID 19032775
- KRT86 interacts with EGR1 (physical association; KRT86 dna). chromatin immunoprecipitation assay, prostate cancer cell line, PMID 19032775
- KRTAP12-1 interacts with EGR1 (physical association; KRTAP12-1 dna). chromatin immunoprecipitation assay, prostate cancer cell line, PMID 19032775
- LEF1 interacts with EGR1 (physical association; LEF1 dna). chromatin immunoprecipitation assay, lymphocyte, chronic myeloid leukemia cell line, PMID 20690147
- LIMK1 interacts with EGR1 (physical association; LIMK1 dna). chromatin immunoprecipitation assay, prostate cancer cell line, PMID 19032775
- LONP1 interacts with EGR1 (physical association; LONP1 dna). chromatin immunoprecipitation assay, prostate cancer cell line, PMID 19032775
- LRRC29 interacts with EGR1 (physical association; LRRC29 dna). chromatin immunoprecipitation assay, lymphocyte, chronic myeloid leukemia cell line, PMID 20690147
- LYL1 interacts with EGR1 (physical association; EGR1 dna). chromatin immunoprecipitation assay, lymphocyte, chronic myeloid leukemia cell line, PMID 18160048
- MAGI2 interacts with EGR1 (physical association; MAGI2 dna). chromatin immunoprecipitation assay, prostate cancer cell line, PMID 19032775
- MAP2K1 interacts with EGR1 (physical association; MAP2K1 dna). chromatin immunoprecipitation assay, prostate cancer cell line, PMID 19032775
- MAP2K2 interacts with EGR1 (physical association; MAP2K2 dna). chromatin immunoprecipitation array, monocyte, peripheral blood, PMID 19374776
- MAP2K5 interacts with EGR1 (physical association; MAP2K5 dna). chromatin immunoprecipitation assay, prostate cancer cell line, PMID 19032775
- MAP4 interacts with EGR1 (physical association; MAP4 dna). chromatin immunoprecipitation assay, prostate cancer cell line, PMID 19032775
- MAPK1 interacts with EGR1 (physical association; MAPK1 dna). chromatin immunoprecipitation array, monocyte, peripheral blood, PMID 19374776; chromatin immunoprecipitation assay, lymphocyte, chronic myeloid leukemia cell line, PMID 20690147
- MAX interacts with EGR1 (physical association; MAX dna). chromatin immunoprecipitation assay, prostate cancer cell line, PMID 19032775
- MCHR1 interacts with EGR1 (physical association; MCHR1 dna). chromatin immunoprecipitation assay, prostate cancer cell line, PMID 19032775
- MCM7 interacts with EGR1 (physical association; MCM7 dna). chromatin immunoprecipitation assay, lymphocyte, chronic myeloid leukemia cell line, PMID 20690147
- METTL7B interacts with EGR1 (physical association; METTL7B dna). chromatin immunoprecipitation assay, monocyte, peripheral blood, PMID 19374776
- MGARP interacts with EGR1 (physical association; MGARP dna). chromatin immunoprecipitation assay, prostate cancer cell line, PMID 19032775
- MIR17HG interacts with EGR1 (physical association; MIR17HG dna). chromatin immunoprecipitation assay, lymphocyte, chronic myeloid leukemia cell line, PMID 20811575
- MIR24-2 interacts with EGR1 (physical association; MIR24-2 dna). chromatin immunoprecipitation assay, lymphocyte, chronic myeloid leukemia cell line, PMID 20811575
- MIR92B interacts with EGR1 (physical association; MIR92B dna). chromatin immunoprecipitation assay, lymphocyte, chronic myeloid leukemia cell line, PMID 20811575
- MKL1 interacts with EGR1 (physical association; MKL1 dna). chromatin immunoprecipitation array, monocyte, peripheral blood, PMID 19374776
- MLL5 interacts with EGR1 (physical association; MLL5 dna). chromatin immunoprecipitation array, monocyte, peripheral blood, PMID 19374776
- MOAP1 interacts with EGR1 (physical association; MOAP1 dna). chromatin immunoprecipitation assay, lymphocyte, chronic myeloid leukemia cell line, PMID 20690147
- MRPS30 interacts with EGR1 (physical association; MRPS30 dna). chromatin immunoprecipitation assay, prostate cancer cell line, PMID 19032775
- MUC16 interacts with EGR1 (physical association; MUC16 dna). chromatin immunoprecipitation assay, prostate cancer cell line, PMID 19032775
- MVP interacts with EGR1 (physical association; MVP dna). chromatin immunoprecipitation assay, prostate cancer cell line, PMID 19032775
- MYD88 interacts with EGR1 (physical association; MYD88 dna). chromatin immunoprecipitation array, monocyte, peripheral blood, PMID 19374776
- NAB2 interacts with EGR1 (physical association; NAB2 dna). unspecified method, PMID 16260776; chromatin immunoprecipitation assay, monocyte, peripheral blood, PMID 19374776; chromatin immunoprecipitation assay, lymphocyte, chronic myeloid leukemia cell line, PMID 20690147
- NDRG1 interacts with EGR1 (transcriptional regulation; EGR1 dna, NDRG1 dna). chromatin immunoprecipitation assay, epithelial cell, breast adenocarcinoma cell line, PMID 20348948
- NDUFB9 interacts with EGR1 (physical association; NDUFB9 dna). chromatin immunoprecipitation assay, prostate cancer cell line, PMID 19032775
- NFATC1 interacts with EGR1 (physical association; EGR1 dna). anti bait coimmunoprecipitation, T cell, T-lymphocyte cell line, PMID 19915002; pull down, PMID 12560487
- NFIC interacts with EGR1 (physical association; NFIC dna). chromatin immunoprecipitation assay, prostate cancer cell line, PMID 19032775
- NFIX interacts with EGR1 (physical association; NFIX dna). chromatin immunoprecipitation assay, prostate cancer cell line, PMID 19032775
- NPBWR1 interacts with EGR1 (physical association; NPBWR1 dna). chromatin immunoprecipitation assay, prostate cancer cell line, PMID 19032775
- NR4A1 interacts with EGR1 (physical association; NR4A1 dna). chromatin immunoprecipitation assay, lymphocyte, chronic myeloid leukemia cell line, PMID 20690147
- OSM interacts with EGR1 (physical association; OSM dna). chromatin immunoprecipitation assay, prostate cancer cell line, PMID 19032775
- PAK6 interacts with EGR1 (transcriptional regulation; PAK6 dna). chromatin immunoprecipitation assay, prostate cancer cell line, PMID 19032775
- PAX6 interacts with EGR1 (physical association; PAX6 dna). chromatin immunoprecipitation assay, lymphocyte, chronic myeloid leukemia cell line, PMID 20690147
- PBX4 interacts with EGR1 (physical association; PBX4 dna). chromatin immunoprecipitation assay, lymphocyte, chronic myeloid leukemia cell line, PMID 20690147
- PCM1 interacts with EGR1 (physical association; PCM1 dna). chromatin immunoprecipitation assay, monocyte, peripheral blood, PMID 19374776; chromatin immunoprecipitation array, monocyte, peripheral blood, PMID 19374776
- PDE6B interacts with EGR1 (physical association; PDE6B dna). chromatin immunoprecipitation assay, prostate cancer cell line, PMID 19032775
- PENK interacts with EGR1 (physical association; PENK dna). chromatin immunoprecipitation assay, prostate cancer cell line, PMID 19032775
- PGM2 interacts with EGR1 (physical association; PGM2 dna). chromatin immunoprecipitation assay, prostate cancer cell line, PMID 19032775
- PNMA1 interacts with EGR1 (physical association; PNMA1 dna). chromatin immunoprecipitation assay, prostate cancer cell line, PMID 19032775
- POLR3E interacts with EGR1 (physical association; POLR3E dna). chromatin immunoprecipitation assay, prostate cancer cell line, PMID 19032775
- POU4F1 interacts with EGR1 (physical association; POU4F1 dna). chromatin immunoprecipitation assay, prostate cancer cell line, PMID 19032775
- PPIL2 interacts with EGR1 (physical association; PPIL2 dna). chromatin immunoprecipitation assay, lymphocyte, chronic myeloid leukemia cell line, PMID 20690147
- PPP1R35 interacts with EGR1 (physical association; PPP1R35 dna). chromatin immunoprecipitation assay, monocyte, peripheral blood, PMID 19374776
- PPP2CA interacts with EGR1 (physical association; PPP2CA dna). chromatin immunoprecipitation assay, prostate cancer cell line, PMID 19032775
- PRKACA interacts with EGR1 (physical association; PRKACA dna). chromatin immunoprecipitation assay, prostate cancer cell line, PMID 19032775
- PRKCSH interacts with EGR1 (physical association; PRKCSH dna). chromatin immunoprecipitation assay, prostate cancer cell line, PMID 19032775
- PRKX interacts with EGR1 (physical association; PRKX dna). chromatin immunoprecipitation assay, prostate cancer cell line, PMID 19032775
- PRTN3 interacts with EGR1 (physical association; PRTN3 dna). chromatin immunoprecipitation assay, prostate cancer cell line, PMID 19032775
- PSD3 interacts with EGR1 (transcriptional regulation; PSD3 dna). chromatin immunoprecipitation assay, prostate cancer cell line, PMID 19032775
- PTPN13 interacts with EGR1 (physical association; PTPN13 dna). chromatin immunoprecipitation assay, prostate cancer cell line, PMID 19032775
- PTPN6 interacts with EGR1 (physical association; PTPN6 dna). chromatin immunoprecipitation assay, lymphocyte, chronic myeloid leukemia cell line, PMID 20690147
- PTPRO interacts with EGR1 (physical association; PTPRO dna). chromatin immunoprecipitation assay, prostate cancer cell line, PMID 19032775
- QRICH1 interacts with EGR1 (physical association; QRICH1 dna). chromatin immunoprecipitation assay, monocyte, peripheral blood, PMID 19374776
- RAD51 interacts with EGR1 (physical association; RAD51 dna). chromatin immunoprecipitation array, monocyte, peripheral blood, PMID 19374776
- RAPGEF6 interacts with EGR1 (physical association; RAPGEF6 dna). chromatin immunoprecipitation assay, monocyte, peripheral blood, PMID 19374776
- REST interacts with EGR1 (physical association; REST dna). chromatin immunoprecipitation assay, lymphocyte, chronic myeloid leukemia cell line, PMID 20690147
- RGS11 interacts with EGR1 (physical association; RGS11 dna). chromatin immunoprecipitation assay, prostate cancer cell line, PMID 19032775
- RNF139 interacts with EGR1 (physical association; RNF139 dna). chromatin immunoprecipitation assay, prostate cancer cell line, PMID 19032775
- RRAS2 interacts with EGR1 (transcriptional regulation; RRAS2 dna). chromatin immunoprecipitation assay, prostate cancer cell line, PMID 19032775
- RUNDC3B interacts with EGR1 (physical association; RUNDC3B dna). chromatin immunoprecipitation assay, prostate cancer cell line, PMID 19032775
- SARNP interacts with EGR1 (physical association; SARNP dna). chromatin immunoprecipitation array, monocyte, peripheral blood, PMID 19374776
- SEMA3B interacts with EGR1 (physical association; SEMA3B dna). chromatin immunoprecipitation assay, prostate cancer cell line, PMID 19032775
- SENP1 interacts with EGR1 (physical association; SENP1 dna). chromatin immunoprecipitation assay, prostate cancer cell line, PMID 19032775
- SERPINB13 interacts with EGR1 (physical association; SERPINB13 dna). chromatin immunoprecipitation assay, prostate cancer cell line, PMID 19032775
- SLC15A1 interacts with EGR1 (physical association; SLC15A1 dna). chromatin immunoprecipitation assay, prostate cancer cell line, PMID 19032775
- SLC18A1 interacts with EGR1 (physical association; SLC18A1 dna). chromatin immunoprecipitation assay, prostate cancer cell line, PMID 19032775
- SLC24A1 interacts with EGR1 (physical association; SLC24A1 dna). chromatin immunoprecipitation assay, prostate cancer cell line, PMID 19032775
- SLC45A2 interacts with EGR1 (physical association; SLC45A2 dna). chromatin immunoprecipitation assay, prostate cancer cell line, PMID 19032775
- SLC6A12 interacts with EGR1 (physical association; SLC6A12 dna). chromatin immunoprecipitation assay, prostate cancer cell line, PMID 19032775
- SLC6A6 interacts with EGR1 (physical association; SLC6A6 dna). chromatin immunoprecipitation assay, prostate cancer cell line, PMID 19032775
- SMAD1 interacts with EGR1 (physical association; SMAD1 dna). chromatin immunoprecipitation assay, prostate cancer cell line, PMID 19032775
- SMAD3 interacts with EGR1 (physical association; SMAD3 dna). chromatin immunoprecipitation array, monocyte, peripheral blood, PMID 19374776; chromatin immunoprecipitation assay, lymphocyte, chronic myeloid leukemia cell line, PMID 20690147
- SMAD7 interacts with EGR1 (physical association; SMAD7 dna). chromatin immunoprecipitation assay, lymphocyte, chronic myeloid leukemia cell line, PMID 20690147
- SMARCB1 interacts with EGR1 (physical association; SMARCB1 dna). chromatin immunoprecipitation array, monocyte, peripheral blood, PMID 19374776
- SMPD1 interacts with EGR1 (physical association; SMPD1 dna). chromatin immunoprecipitation array, monocyte, peripheral blood, PMID 19374776
- SNX25 interacts with EGR1 (physical association; SNX25 dna). chromatin immunoprecipitation assay, prostate cancer cell line, PMID 19032775
- SOCS1 physically interacts with EGR1 (physical interaction; SOCS1 dna). chromatin immunoprecipitation assays, monocyte, peripheral blood, PMID 15545275
- SOD1 interacts with EGR1 (physical association; SOD1 dna). unspecified method, PMID 9867871; chromatin immunoprecipitation array, monocyte, peripheral blood, PMID 19374776
- SORD interacts with EGR1 (physical association; SORD dna). chromatin immunoprecipitation assay, prostate cancer cell line, PMID 19032775
- SOX11 interacts with EGR1 (physical association; SOX11 dna). chromatin immunoprecipitation assay, prostate cancer cell line, PMID 19032775
- SOX5 interacts with EGR1 (physical association; SOX5 dna). chromatin immunoprecipitation assay, lymphocyte, chronic myeloid leukemia cell line, PMID 20690147
- SP1 interacts with EGR1 (physical association; SP1 dna). chromatin immunoprecipitation array, monocyte, peripheral blood, PMID 19374776
- SS18 interacts with EGR1 (physical association; EGR1 dna). chromatin immunoprecipitation assay, epithelial cell, embryonic kidney cell line, PMID 18519690
- SSRP1 interacts with EGR1 (transcriptional regulation; EGR1 dna). chromatin immunoprecipitation assay, epithelial cell, large cell lung cancer cell line, PMID 17209051
- STAP1 interacts with EGR1 (physical association; STAP1 dna). chromatin immunoprecipitation assay, prostate cancer cell line, PMID 19032775
- STARD13 interacts with EGR1 (physical association; STARD13 dna). chromatin immunoprecipitation assay, prostate cancer cell line, PMID 19032775
- STC1 interacts with EGR1 (physical association; STC1 dna). chromatin immunoprecipitation assay, prostate cancer cell line, PMID 19032775
- SUPT16H interacts with EGR1 (transcriptional regulation; EGR1 dna). chromatin immunoprecipitation assay, epithelial cell, large cell lung cancer cell line, PMID 17209051
- TAF6 interacts with EGR1 (physical association; TAF6 dna). chromatin immunoprecipitation assay, monocyte, peripheral blood, PMID 19374776; chromatin immunoprecipitation assay, prostate cancer cell line, PMID 19032775
- TBCA interacts with EGR1 (physical association; TBCA dna). chromatin immunoprecipitation assay, prostate cancer cell line, PMID 19032775
- TCF7 interacts with EGR1 (physical association; TCF7 dna). chromatin immunoprecipitation assay, lymphocyte, chronic myeloid leukemia cell line, PMID 20690147
- TGFBR2 interacts with EGR1 (physical association; EGR1 dna, TGFBR2 dna). unspecified method, PMID 10982796; electrophoretic mobility supershift assay, epithelial cell, colorectal cancer cell line, PMID 10982796
- TM2D2 interacts with EGR1 (physical association; TM2D2 dna). chromatin immunoprecipitation assay, monocyte, peripheral blood, PMID 19374776
- TM9SF2 interacts with EGR1 (physical association; TM9SF2 dna). chromatin immunoprecipitation assay, prostate cancer cell line, PMID 19032775
- TMEM74B interacts with EGR1 (physical association; TMEM74B dna). chromatin immunoprecipitation assay, prostate cancer cell line, PMID 19032775
- TMEM97 interacts with EGR1 (physical association; TMEM97 dna). chromatin immunoprecipitation assay, monocyte, peripheral blood, PMID 19374776
- TMEM98 interacts with EGR1 (physical association; TMEM98 dna). chromatin immunoprecipitation assay, prostate cancer cell line, PMID 19032775
- TNP2 interacts with EGR1 (physical association; TNP2 dna). chromatin immunoprecipitation assay, prostate cancer cell line, PMID 19032775
- TOMM22 interacts with EGR1 (physical association; TOMM22 dna). chromatin immunoprecipitation assay, prostate cancer cell line, PMID 19032775
- TPT1 interacts with EGR1 (physical association; TPT1 dna). chromatin immunoprecipitation array, monocyte, peripheral blood, PMID 19374776
- TRAF6 interacts with EGR1 (physical association). chromatin immunoprecipitation assay, prostate cancer cell line, PMID 19032775
- TRAPPC9 interacts with EGR1 (physical association; TRAPPC9 dna). chromatin immunoprecipitation assay, prostate cancer cell line, PMID 19032775
- TRPV5 interacts with EGR1 (physical association; TRPV5 dna). chromatin immunoprecipitation assay, prostate cancer cell line, PMID 19032775
- UBP1 interacts with EGR1 (physical association; UBP1 dna). chromatin immunoprecipitation assay, monocyte, peripheral blood, PMID 19374776
- VAV1 interacts with EGR1 (physical association; VAV1 dna). chromatin immunoprecipitation array, monocyte, peripheral blood, PMID 19374776
- VPS35 interacts with EGR1 (physical association; VPS35 dna). chromatin immunoprecipitation assay, prostate cancer cell line, PMID 19032775
- WT1 interacts with EGR1 (physical association; WT1 dna). chromatin immunoprecipitation assay, lymphocyte, chronic myeloid leukemia cell line, PMID 20690147
- YWHAH interacts with EGR1 (physical association; YWHAH dna). chromatin immunoprecipitation array, monocyte, peripheral blood, PMID 19374776
- ZCWPW1 interacts with EGR1 (physical association; ZCWPW1 dna). chromatin immunoprecipitation assay, prostate cancer cell line, PMID 19032775
- ZDHHC13 interacts with EGR1 (physical association; ZDHHC13 dna). chromatin immunoprecipitation assay, prostate cancer cell line, PMID 19032775
- ZNF146 interacts with EGR1 (physical association; ZNF146 dna). chromatin immunoprecipitation assay, prostate cancer cell line, PMID 19032775
- ZNF207 interacts with EGR1 (physical association; ZNF207 dna). chromatin immunoprecipitation assay, prostate cancer cell line, PMID 19032775
- ZNF410 interacts with EGR1 (physical association; ZNF410 dna). chromatin immunoprecipitation assay, prostate cancer cell line, PMID 19032775
- ZNF536 interacts with EGR1 (physical association; ZNF536 dna). chromatin immunoprecipitation assay, prostate cancer cell line, PMID 19032775
- ZNF74 interacts with EGR1 (physical association; ZNF74 dna). chromatin immunoprecipitation assay, prostate cancer cell line, PMID 19032775
- null interacts with EGR1 (physical association). chromatin immunoprecipitation assay, prostate cancer cell line, PMID 19032775
- null interacts with EGR1 (physical association; null dna). chromatin immunoprecipitation assay, lymphocyte, chronic myeloid leukemia cell line, PMID 20811575